rRNA containing N2-methylguanine
KEGG compound C04153

## Properties
Formula: C11H16N5O8P(C5H8O6PR)n(C5H8O6PR)n

## Reactions
S-Adenosyl-L-methionine + rRNA <=> S-Adenosyl-L-homocysteine + rRNA containing N2-methylguanine (R07234, EC 2.1.1.171, 2.1.1.172)

## Comment
Generic compound in reaction hierarchy

## Cross-references
PubChem: 6837
ChEBI: 18143
